Purinergic signaling
Homo sapiens pathway, WikiPathways WP4900
Classified as: nucleoside and nucleotide mediated signaling pathway; nucleotide signaling via the purinergic P2Y receptors.

Purinergic signaling is involved in several processes including neurologic, endocrine, and immune system signaling.

Steps of the pathway (the order is not curated; it follows the arrows of the diagram):
1. N6-3-methoxyl-4-hydroxybenzyl adenine riboside stimulates ADORA1
2. N6-3-methoxyl-4-hydroxybenzyl adenine riboside stimulates ADORA2A
3. ADORA1 stimulates Gi/o protein family (GNAT3, GNAI3, GNAO1, GNAI1, GNAT1, GNAZ, GNAT2, GNAI2)
4. Gi/o protein family (GNAT3, GNAI3, GNAO1, GNAI1, GNAT1, GNAZ, GNAT2, GNAI2) inhibits cAMP
5. Gi/o protein family (GNAT3, GNAI3, GNAO1, GNAI1, GNAT1, GNAZ, GNAT2, GNAI2) stimulates cAMP
6. cAMP leads to cAMP up due to ADORA2B ->Bronchoconstriction ->Bronchospasm
7. cAMP leads to cAMP down due to ADORA3 ->Cardiac muscle relaxation ->Smooth muscle contraction ->Cardioprotective in cardiac ischemia ->Inhibition of neutrophil degranulation
8. cAMP leads to cAMP up due to ADORA2A ->Coronary artery vasodilatation ->Decreased dopaminergic activity in CNS ->Inhibition of central neuron excitation.
9. cAMP leads to cAMP up due to ADORA1 ->Bronchoconstriction ->Afferent arteriolar constriction in Kidney -> decreased heart rate
10. ADORA2A stimulates GNAS
11. GNAS stimulates cAMP
12. 5'-N-ethylcarboxamidoadenosine stimulates ADORA2A
13. N6-Cyclopentyladenosine stimulates ADORA1 (PMID 3703020, 15078215, 15279543)
14. BAY 60–6583 stimulates ADORA2B (PMID 18443746)
15. ADORA2B stimulates GNAS
16. CCPA stimulates ADORA1 (PMID 2615857)
17. ATP stimulates P2RX1
18. ATP stimulates P2RX2
19. ATP stimulates P2RX3
20. ATP stimulates P2RX4
21. ATP stimulates P2RX5
22. ATP stimulates P2RX6
23. ATP binds P2RX7
24. ATP stimulates P2RY2
25. ATP stimulates P2RY11
26. P2RX1 stimulates Ca(2+)
27. P2RX2 leads to cations in general
28. P2RX2 stimulates Pro-Inflammation
29. P2RX4 stimulates Ca(2+)
30. P2RX4 stimulates Pro-Inflammation
31. P2RX6 leads to cations in general
32. P2RX7 stimulates N-methyl-D-glucamine (PMID 12270951)
33. P2RX7 stimulates Pro-Inflammation
34. P2RY2 stimulates Gq/11 (GNA11)
35. P2RY11 stimulates Gq/11 (GNA11)
36. P2RY11 stimulates GNAS
37. 2'-MeCCPA stimulates ADORA1
38. GR 79236 stimulates ADORA1
39. BLU-5937 inhibits P2RX3 (PMID 30902655, 31726893)
40. LUF-5835 stimulates ADORA2B
41. Gefapixant inhibits P2RX3 (PMID 30927255)
42. LUF-5845 stimulates ADORA2B
43. Opiranserin inhibits P2RX3
44. SDZ WAG 994 stimulates ADORA1
45. (Ivermectin, Zn(2+)) stimulates P2RX4 (PMID 12270951)
46. Adenosine stimulates ADORA1
47. Adenosine stimulates ADORA2A
48. Adenosine stimulates ADORA2B
49. Adenosine stimulates ADORA3
50. ADORA3 stimulates Gi/o protein family (GNAT3, GNAI3, GNAO1, GNAI1, GNAT1, GNAZ, GNAT2, GNAI2)
51. (Ca(2+), Mg(2+), Cu(2+)) inhibits P2RX7 (PMID 12270951)
52. Zn(2+) inhibits P2RX7 (PMID 12270951)
53. ATL-146e stimulates ADORA2A
54. (Suramin, PPADS) inhibits P2RX4 (PMID 12270951)
55. CGS-21680 stimulates ADORA2A (PMID 16141383)
56. PPADS inhibits P2RX7 (PMID 12270951)
57. Regadenoson stimulates ADORA2A (PMID 15261132)
58. HEMADO stimulates ADORA3
59. AMP stimulates P2RX7 (PMID 12270951)
60. IB-MECA stimulates ADORA3
61. L-Glutathione stimulates P2RX7 (PMID 27078878, 28229088)
62. 2-Cl-IB-MECA stimulates ADORA3
63. CP-532,903 stimulates ADORA3 (PMID 12919933)
64. MRS-3558 stimulates ADORA3
65. LPA stimulates LPAR6
66. LPA stimulates LPAR4
67. ADP stimulates P2RX7 (PMID 12270951)
68. ADP stimulates P2RY1
69. ADP stimulates P2RY12
70. ADP stimulates P2RY13
71. P2RY1 stimulates Gq/11 (GNA11)
72. P2RY12 stimulates Gi (GNAI1)
73. P2RY13 stimulates Gi (GNAI1)
74. UTP stimulates P2RY2
75. UTP stimulates P2RY4
76. P2RY4 stimulates Gq/11 (GNA11)
77. P2RY4 stimulates Gi (GNAI1)
78. UDP stimulates P2RY6
79. P2RY6 stimulates Gq/11 (GNA11)
80. Caffeine inhibits ADORA1 (PMID 22886028)
81. Caffeine inhibits ADORA2A (PMID 22886028)
82. Caffeine inhibits ADORA2B (PMID 22886028)
83. Caffeine inhibits ADORA3 (PMID 22886028)
84. UDP-glucose stimulates P2RY14
85. P2RY14 stimulates Gi (GNAI1)
86. Theophylline inhibits ADORA1 (PMID 3588607)
87. Theophylline inhibits ADORA2A (PMID 3588607)
88. Theophylline inhibits ADORA2B (PMID 3588607)
89. Theophylline inhibits ADORA3 (PMID 3588607)
90. Istradefylline inhibits ADORA2A
91. SCH-58261 inhibits ADORA2A (PMID 8632302)
92. SCH-442,416 inhibits ADORA2A (PMID 15549298)
93. CPX inhibits ADORA1
94. ZM-241,385 inhibits ADORA2A (PMID 3479638)
95. DPCPX inhibits ADORA1 (PMID 3561384)
96. PSB 36 inhibits ADORA1
97. CVT-6883 inhibits ADORA2B
98. MRS-1706 inhibits ADORA2B (PMID 17077318)
99. MRS-1754 inhibits ADORA2B
100. PSB-603 inhibits ADORA2B
101. PSB-0788 inhibits ADORA2B
102. PSB-1115 inhibits ADORA2B
103. MRS-1191 inhibits ADORA3
104. MRS-1220 inhibits ADORA3
105. MRS-1334 inhibits ADORA3
106. MRS-1523 inhibits ADORA3
107. MRS-3777 inhibits ADORA3
108. PSB-11 inhibits ADORA3
109. VUF-5574 inhibits ADORA3
110. MRE3008F20 inhibits ADORA3
111. PSB 10 inhibits ADORA3
112. 8-Phenyl-1,3-dipropylxanthine inhibits ADORA1

Also drawn, without a connecting line: PANX1; P2RY8; P2RY10

Gene products (34): P2RY1, ADORA3, ADORA1, P2RY14, P2RY8, GNAT3, P2RX6, P2RX5, GNAI3, P2RY13, P2RY4, P2RX4, LPAR4, P2RY10, GNAO1, GNAI1, P2RY12, GNAT1, P2RX2, P2RY2, ADORA2B, PANX1, GNAZ, P2RX7, GNAT2, P2RX1, GNA11, ADORA2A, P2RY11, P2RY6, LPAR6, P2RX3, GNAS, GNAI2

Small molecules: PSB-603, 5'-N-ethylcarboxamidoadenosine (PubChem-compound 3086599), AMP (ChEBI 16027), PSB 10 (PubChem-compound 10318703), PSB 36 (Chemspider 9864310), CP-532,903 (PubChem-compound 10479002), 2-Cl-IB-MECA (PubChem-compound 3035850), SCH-58261 (PubChem-compound 176408), BAY 60–6583 (PubChem-compound 11717831), LPA (ChEBI 132742), N6-3-methoxyl-4-hydroxybenzyl adenine riboside, SDZ WAG 994 (PubChem-compound 18755269), MRE3008F20 (PubChem-compound 5310960), UTP (ChEBI 15713), HEMADO (PubChem-compound 10981286), CVT-6883 (PubChem-compound 11270783), Adenosine (ChEBI 16335), ATL-146e (PubChem-compound 9805430), Caffeine (ChEBI 27732), UDP-glucose (ChEBI 46229), Istradefylline (PubChem-compound 5311037), 8-Phenyl-1,3-dipropylxanthine (PubChem-compound 90477827), LUF-5835, MRS-1754 (PubChem-compound 6603931), MRS-1220 (PubChem-compound 393595), LUF-5845, MRS-1334 (PubChem-compound 10324445), CGS-21680 (PubChem-compound 3086599), DPCPX (ChEBI 73282), ZM-241,385 (PubChem-compound 176407), Regadenoson (PubChem-compound 219024), ATP (ChEBI 15422), GR 79236 (PubChem-compound 9884817), cAMP (CHEBI:17489), PSB-11, CPX (PubChem-compound 1917), 2'-MeCCPA (PubChem-compound 122173097), PSB-0788 (PubChem-compound 44186581), MRS-3777 (PubChem-compound 11771279), MRS-1706 (PubChem-compound 5139184), Theophylline (ChEBI 28177), UDP (ChEBI 58223), IB-MECA (PubChem-compound 123683), MRS-3558 (PubChem-compound 11248240), N-methyl-D-glucamine (CHEBI:59732), ADP (ChEBI 16761), N6-Cyclopentyladenosine (PubChem-compound 657378), MRS-1523 (PubChem-compound 3661570), PSB-1115 (PubChem-compound 5311479), MRS-1191 (PubChem-compound 393594), CCPA (PubChem-compound 123807), SCH-442,416 (PubChem-compound 10668061), VUF-5574 (PubChem-compound 4046493), BLU-5937, Gefapixant (PubChem-compound 24764487), Opiranserin (PubChem-compound 71566778), Ivermectin (PubChem-compound 9812710), Zn(2+) (CHEBI:29105), Suramin (PubChem-compound 5361), PPADS (PubChem-compound 6093163), L-Glutathione (CHEBI:16856), Ca(2+) (CHEBI:29108), Mg(2+) (CHEBI:18420), Cu(2+) (CHEBI:29036)

Diagram labels: Legend; P2X group ligand gated ion channels; channel permeability for:; G protein coupling; P2Y group; P1 or Adenosine receptors; ADORA3 inhibits; ADORA1 stimulates; via cGMP and Adenylyl cyclase; Physiological downstream effects in target tissue
Notes on components:
- PSB 36: 1-butyl-8-(3- noradamantyl)-3-(3-hydroxypropyl)xanthine
- PSB 36: 1-Butyl-3-(3-hydroxypropyl)-8-(tricyclo[3.3.1.03,7]non-3-yl)-3,7-dihydro-1H-purine-2,6-dione
- LPA: Lysophosphatidic acid
- HEMADO: 2-(1-Hexynyl)-N-methyladenosine
- DPCPX: 8-Cyclopentyl-1,3-dipropylxanthine
- CPX: 8-Cyclopentyl-1,3-dimethylxanthine
- GNAS: Gs alpha subunit (also Gαs, Gsα)
- PPADS: pyridoxalphosphate-6-azophenyl-2',4'-disulfonic acid
References:
- Froestl W et al. (2012) Cognitive enhancers (nootropics). Part 1: drugs interacting with receptors. J Alzheimers Dis. PMID 22886028
- Garceau D et al. (2019) BLU-5937: A selective P2X3 antagonist with potent anti-tussive effect and no taste alteration. Pulm Pharmacol Ther. PMID 30902655
- Cerqueira MD (2004) The future of pharmacologic stress: selective A2A adenosine receptor agonists. Am J Cardiol. PMID 15261132
- Tracey WR et al. (2003) Novel N6-substituted adenosine 5'-N-methyluronamides with high selectivity for human adenosine A3 receptors reduce ischemic myocardial injury. Am J Physiol Heart Circ Physiol. PMID 12919933
- Marucci G et al. (2019) Update on novel purinergic P2X3 and P2X2/3 receptor antagonists and their potential therapeutic applications. Expert Opin Ther Pat. PMID 31726893
- Daly JW et al. (1987) Adenosine receptors: development of selective agonists and antagonists. Prog Clin Biol Res. PMID 3588607
- Freitas HR et al. (2017) Glutathione induces GABA release through P2X7R activation on Müller glia. Neurogenesis (Austin). PMID 28229088
- Freitas HR et al. (2016) Glutathione-Induced Calcium Shifts in Chick Retinal Glial Cells. PLoS One. PMID 27078878
- Zablocki JA et al. (2004) Partial A(1) adenosine receptor agonists from a molecular perspective and their potential use as chronic ventricular rate control agents during atrial fibrillation (AF). Curr Top Med Chem. PMID 15078215
- Richards D et al. (2019) Action of MK-7264 (gefapixant) at human P2X3 and P2X2/3 receptors and in vivo efficacy in models of sensitisation. Br J Pharmacol. PMID 30927255
- North RA (2002) Molecular physiology of P2X receptors. Physiol Rev. PMID 12270951
- Hutchinson SA et al. (2004) A(1) adenosine receptor agonists: medicinal chemistry and therapeutic potential. Curr Pharm Des. PMID 15279543
- Mayer CA et al. (2006) Adenosine A2A receptors mediate GABAergic inhibition of respiration in immature rats. J Appl Physiol (1985). PMID 16141383
- Martinson EA et al. (1987) Potent adenosine receptor antagonists that are selective for the A1 receptor subtype. Mol Pharmacol. PMID 3561384
- Baraldi PG et al. (2008) Recent improvements in the development of A(2B) adenosine receptor agonists. Purinergic Signal. PMID 18443746
- Moresco RM et al. (2005) In vivo imaging of adenosine A2A receptors in rat and primate brain using [11C]SCH442416. Eur J Nucl Med Mol Imaging. PMID 15549298
- Zocchi C et al. (1996) The non-xanthine heterocyclic compound SCH 58261 is a new potent and selective A2a adenosine receptor antagonist. J Pharmacol Exp Ther. PMID 8632302
- Li Q et al. (2007) ZM241385, DPCPX, MRS1706 are inverse agonists with different relative intrinsic efficacies on constitutively active mutants of the human adenosine A2B receptor. J Pharmacol Exp Ther. PMID 17077318
- Klotz KN et al. (1989) 2-Chloro-N6-[3H]cyclopentyladenosine ([3H]CCPA)--a high affinity agonist radioligand for A1 adenosine receptors. Naunyn Schmiedebergs Arch Pharmacol. PMID 2615857
- Williams M et al. (1986) Evaluation of the binding of the A-1 selective adenosine radioligand, cyclopentyladenosine (CPA), to rat brain tissue. Naunyn Schmiedebergs Arch Pharmacol. PMID 3703020
- Matsufuji H et al. (1987) Enhancement of esophageal carcinogenesis induced in rats by N-amyl-N-methylnitrosamine in the presence of 12-O-tetradecanoylphorbol-13-acetate. J Natl Cancer Inst. PMID 3479638